Diagram comparing metabolic processes in normal, tumor, and immune cells
Lactylation and antitumor immunity. Biao Yang, et al. Front Immunol. 2025;16(NA). PMC12571743, F1

Diagram comparing metabolic processes in normal, tumor, and immune cells. It shows glucose transport via Glut1, glycolysis progression, and lactate production. Normal cells lead to mitochondrial oxidative phosphorylation. Tumor cells show the Warburg effect and lactate production with lactyl-CoA involvement. Immune cells exhibit similar glycolytic pathways with increased lactate and lactyl-CoA. The nucleus section highlights histone modifications affecting gene expression through lysine lactylation. Pathway proteins affected include P53, G6PD, and Eef1a2

Text mining of the figure suggests these Homo sapiens genes: HK2, HK1, PKM, PGK1
